# ILK (integrin linked kinase)

Organism: Homo sapiens
Source: CollecTRI2
Regulator class: candidate transcription cofactor
Content: signed links from curated resources and from text mining of abstracts (ExTRI2); counts in brackets are statements of an increase or a decrease

Activated targets (130):
- TNF (tumor necrosis factor): ExTRI2 (4 up, 0 down); PMID 25100717, 6552318
- GLI2 (GLI family zinc finger 2): ExTRI2; PMID 23877428
- PLAU (plasminogen activator, urokinase): ExTRI2 (4 up, 0 down); PMID 16474180, 17187779, 23645983
- PPP1R14A (protein phosphatase 1 regulatory inhibitor subunit 14A): ExTRI2; PMID 12144526
- TYMS (thymidylate synthetase): ExTRI2; PMID 17072343
- ISL1 (ISL LIM homeobox 1): ExTRI2; PMID 22666394
- MET (MET proto-oncogene, receptor tyrosine kinase): ExTRI2; PMID 24490163
- SLC2A4 (solute carrier family 2 member 4): ExTRI2 (3 up, 0 down); PMID 28490443, 31972071
- CTNNAL1 (catenin alpha like 1): ExTRI2; PMID 23047866
- RICTOR (RPTOR independent companion of MTOR complex 2): ExTRI2; PMID 30004239, 20501647
- FN1 (fibronectin 1): ExTRI2 (12 up, 0 down); PMID 19541809, 12925691, 18326560, 23047866, 33692852, 16728409, 17021600, 22683084 and 8 more
- MAPK11 (mitogen-activated protein kinase 11): ExTRI2 (2 up, 0 down); PMID 23435415
- ABCB1 (ATP binding cassette subfamily B member 1): ExTRI2 (3 up, 0 down); PMID 25964055, 23317227, 17072343
- SNAI1 (snail family transcriptional repressor 1): ExTRI2 (27 up, 1 down); PMID 19541809, 18773488, 20505657, 25964055, 26531674, 25657336, 11244511, 22570869 and 18 more
- HGF (hepatocyte growth factor): ExTRI2; PMID 22971619
- HSPB1 (heat shock protein family B (small) member 1): ExTRI2; PMID 23435415
- RELA (RELA proto-oncogene, NF-kB subunit): ExTRI2; PMID 35692780
- ROCK1 (Rho associated coiled-coil containing protein kinase 1): ExTRI2 (2 up, 0 down); PMID 32506247
- CCND1 (cyclin D1): ExTRI2 (21 up, 0 down); PMID 10915780, 17989364, 27315599, 25998224, 9153256, 11244511, 20565980, 18326560 and 9 more
- HNF4A (hepatocyte nuclear factor 4 alpha): ExTRI2; PMID 15053919, 11244511
- MMP9 (matrix metallopeptidase 9): ExTRI2 (19 up, 0 down); PMID 23801886, 11114721, 32655826, 12437116, 21351095, 29787808, 23707970, 18326560 and 7 more
- SNAI2 (snail family transcriptional repressor 2): ExTRI2 (10 up, 0 down); PMID 26531674, 22570869, 27524413, 27034956, 23707970, 22683084, 24360977, 27099440 and 1 more
- HIF1A (hypoxia inducible factor 1 subunit alpha): ExTRI2 (8 up, 0 down); PMID 14749128, 25821081, 20574527, 23584483
- NCAM1 (neural cell adhesion molecule 1): ExTRI2; PMID 24131868
- VIM (vimentin): ExTRI2 (12 up, 1 down); PMID 22570869, 25657336, 27034956, 37568802, 23707970, 22683084, 24756461, 20857141 and 4 more
- LIMS1 (LIM zinc finger domain containing 1): ExTRI2 (2 up, 0 down); PMID 19885839, 32592097
- NPPB (natriuretic peptide B): ExTRI2; PMID 24831480
- AKT2 (AKT serine/threonine kinase 2): ExTRI2; PMID 21680733
- YAP1 (Yes1 associated transcriptional regulator): ExTRI2 (5 up, 1 down); PMID 35262527, 32360569, 24356468, 30038252, 31785406, 33879841, 35477522
- RHOA (ras homolog family member A): ExTRI2 (3 up, 2 down); PMID 18269918, 34146643, 15485819, 29297744
- ITGB1 (integrin subunit beta 1): ExTRI2; PMID 20717960, 8538749
- PARVB (parvin beta): ExTRI2 (2 up, 0 down); PMID 19885839, 32592097, 18325335
- SLC2A2 (solute carrier family 2 member 2): ExTRI2; PMID 31972071
- FOXA1 (forkhead box A1): ExTRI2; PMID 20565980
- SOCS3 (suppressor of cytokine signaling 3): ExTRI2 (2 up, 0 down); PMID 36930690
- BCL2 (BCL2 apoptosis regulator): ExTRI2 (3 up, 0 down); PMID 21680733, 22384810, 28138714
- PARVA (parvin alpha): ExTRI2 (2 up, 1 down); PMID 19885839, 22441983, 28546219, 14551191, 11694518
- CYBB (cytochrome b-245 beta chain): ExTRI2; PMID 26862579
- ITGBL1 (integrin subunit beta like 1): ExTRI2; PMID 37192621
- VEGFC (vascular endothelial growth factor C): ExTRI2; PMID 26824419
- ITGAL (integrin subunit alpha L): ExTRI2; PMID 32730588
- CHUK (component of inhibitor of nuclear factor kappa B kinase complex): ExTRI2 (2 up, 0 down); PMID 15021910
- P2RY1 (purinergic receptor P2Y1): ExTRI2; PMID 24687862
- CDC42 (cell division cycle 42): ExTRI2; PMID 18450752, 24896341
- MCM7 (minichromosome maintenance complex component 7): ExTRI2; PMID 20460506
- AKT1 (AKT serine/threonine kinase 1): ExTRI2 (50 up, 5 down); PMID 19262169, 9736715, 17905456, 18805960, 18813944, 15782140, 11331582, 12884912 and 58 more
- PPP3CA (protein phosphatase 3 catalytic subunit alpha): ExTRI2; PMID 15026334
- CDK4 (cyclin dependent kinase 4): ExTRI2; PMID 9153256
- MTOR (mechanistic target of rapamycin kinase): ExTRI2 (4 up, 0 down); PMID 25821081, 16397254, 16275989, 28522687, 21200018
- BMP2 (bone morphogenetic protein 2): ExTRI2 (5 up, 0 down); PMID 20232298, 20675382
- ACTA1 (actin alpha 1, skeletal muscle): ExTRI2 (7 up, 0 down); PMID 17951996, 24754198, 19915584, 26949605
- TGFB1 (transforming growth factor beta 1): ExTRI2 (10 up, 0 down); PMID 23624332, 33785768, 12824296, 16728409, 20980390, 16978906, 29297744
- TP53 (tumor protein p53): ExTRI2 (2 up, 0 down); PMID 26583057, 17234816
- PARP1 (poly(ADP-ribose) polymerase 1): ExTRI2; PMID 28339614, 18773488
- PTK2 (protein tyrosine kinase 2): ExTRI2 (3 up, 0 down); PMID 20717960, 21084641, 15485819, 19633364
- NOS2 (nitric oxide synthase 2): ExTRI2 (7 up, 0 down); PMID 11724787, 20135642, 17588951
- RAC1 (Rac family small GTPase 1): ExTRI2 (9 up, 0 down); PMID 16723384, 25416549, 34146643, 16314534, 15735674, 30201811, 23026047, 20493167 and 1 more
- MIR541 (microRNA 541): ExTRI2; PMID 31934078
- ACTA2 (actin alpha 2, smooth muscle): ExTRI2 (5 up, 0 down); PMID 27182643, 25580742, 20505657, 23744273
- WNT3A (Wnt family member 3A): ExTRI2; PMID 28944870
- EDA (ectodysplasin A): ExTRI2; PMID 16728409
- DHFR (dihydrofolate reductase): ExTRI2; PMID 22194624
- STAT3 (signal transducer and activator of transcription 3): ExTRI2; PMID 21278793
- IL1B (interleukin 1 beta): ExTRI2; PMID 20543863
- ACTG2 (actin gamma 2, smooth muscle): ExTRI2; PMID 27111285
- RHOB (ras homolog family member B): ExTRI2; PMID 18464290
- CTNNB1 (catenin beta 1): ExTRI2 (11 up, 1 down); PMID 18813944, 20565980, 28944870, 15053919, 35317111, 25760437, 21601006, 26402060 and 11 more
- BDNF (brain derived neurotrophic factor): ExTRI2; PMID 18495934
- HES1 (hes family bHLH transcription factor 1): ExTRI2; PMID 17234779
- THBS1 (thrombospondin 1): ExTRI2; PMID 15970428
- ICAM1 (intercellular adhesion molecule 1): ExTRI2 (8 up, 0 down); PMID 21553049, 20164118, 16818815, 22345292, 22939995
- SMAD2 (SMAD family member 2): ExTRI2; PMID 33785768
- ITGAV (integrin subunit alpha V): ExTRI2; PMID 23047866
- DES (desmin): ExTRI2; PMID 20505657
- GATA4 (GATA binding protein 4): ExTRI2; PMID 27723133
- CCN2 (cellular communication network factor 2): ExTRI2 (4 up, 1 down); PMID 15970428, 24802124, 23450431
- MMP2 (matrix metallopeptidase 2): ExTRI2 (11 up, 0 down); PMID 12925691, 16474180, 19541809, 29787808, 23707970, 14638714, 17187779, 22570869 and 3 more
- CDKN1A (cyclin dependent kinase inhibitor 1A): ExTRI2 (2 up, 0 down); PMID 9153256, 17234816
- KDR (kinase insert domain receptor): ExTRI2; PMID 22340785, 18823942
- NCSTN (nicastrin): ExTRI2; PMID 26152358
- CAV1 (caveolin 1): ExTRI2 (2 up, 0 down); PMID 15654749, 23657817
- GSK3B (glycogen synthase kinase 3 beta): ExTRI2 (19 up, 6 down); PMID 14990992, 19262169, 11331582, 21823616, 31076567, 17483337, 26531674, 32982173 and 32 more
- IKBKB (inhibitor of nuclear factor kappa B kinase subunit beta): ExTRI2 (3 up, 0 down); PMID 15021910
- NFATC3 (nuclear factor of activated T cells 3): ExTRI2; PMID 28736155
- ZEB1 (zinc finger E-box binding homeobox 1): ExTRI2 (4 up, 0 down); PMID 25657336, 27034956, 35477522, 12161443
- MAPK1 (mitogen-activated protein kinase 1): ExTRI2; PMID 36930690
- PTGS2 (prostaglandin-endoperoxide synthase 2): ExTRI2 (8 up, 0 down); PMID 11724787, 17692505, 25004182, 21145881
- BMP4 (bone morphogenetic protein 4): ExTRI2; PMID 21898398
- IL6 (interleukin 6): ExTRI2 (4 up, 0 down); PMID 21278793, 30814673
- PSEN1 (presenilin 1): ExTRI2; PMID 26152358
- NOTCH1 (notch receptor 1): ExTRI2 (4 up, 2 down); PMID 26152358, 17234779, 17526737
- TWIST1 (twist family bHLH transcription factor 1): ExTRI2 (5 up, 0 down); PMID 20838384, 22570869, 23707970, 21876555, 27683053
- ABCC3 (ATP binding cassette subfamily C member 3): ExTRI2 (2 up, 0 down); PMID 28138714, 23317227
- FSCN1 (fascin actin-bundling protein 1): ExTRI2; PMID 32506247
- TWIST2 (twist family bHLH transcription factor 2): ExTRI2; PMID 26531674
- KRAS (KRas proto-oncogene, GTPase): ExTRI2 (2 up, 0 down); PMID 26616862, 27936345, 28692035, 32592097
- L1CAM (L1 cell adhesion molecule): ExTRI2; PMID 32360569
- VEGFA (vascular endothelial growth factor A): ExTRI2 (25 up, 2 down); PMID 21136077, 21553049, 22097317, 33330077, 38164357, 28457660, 14749128, 23584483 and 11 more
- PTEN (phosphatase and tensin homolog): ExTRI2; PMID 21719054
- CDKN2A (cyclin dependent kinase inhibitor 2A): ExTRI2 (2 up, 0 down); PMID 26583057
- CREB1 (cAMP responsive element binding protein 1): ExTRI2; PMID 10915780
- CCL2 (C-C motif chemokine ligand 2): ExTRI2 (3 up, 0 down); PMID 16790998, 21806815, 30726736
- GAST (gastrin): ExTRI2 (4 up, 0 down); PMID 22287591
- RSU1 (Ras suppressor protein 1): ExTRI2; PMID 24719101, 32592097
- MLC1 (modulator of VRAC current 1): ExTRI2; PMID 26549818
- PDCD1 (programmed cell death 1): ExTRI2; PMID 36773295
- BCL2L11 (BCL2 like 11): ExTRI2 (2 up, 0 down); PMID 23054083
- LEF1 (lymphoid enhancer binding factor 1): ExTRI2 (6 up, 1 down); PMID 11212302, 20018240, 23027626, 15673299, 9539744
- CDH2 (cadherin 2): ExTRI2 (8 up, 0 down); PMID 21035499, 27683053, 32305668, 27034956, 23729269, 23707970, 22638656, 30182767
- SRF (serum response factor): ExTRI2 (2 up, 0 down); PMID 37289107, 17068115
- KLF5 (KLF transcription factor 5): ExTRI2; PMID 18450752
- SMO (smoothened, frizzled class receptor): ExTRI2 (2 up, 0 down); PMID 23877428, 28630423
- PTK2B (protein tyrosine kinase 2 beta): ExTRI2 (17 up, 1 down); PMID 14990992, 18805960, 12884912, 9736715, 12686550, 11313365, 15782140, 11331582 and 10 more
- WNT5A (Wnt family member 5A): ExTRI2; PMID 28944870
- YBX1 (Y-box binding protein 1): ExTRI2 (3 up, 0 down); PMID 20838384, 27391337
- TP63 (tumor protein p63): ExTRI2; PMID 27824126
- SERPINE1 (serpin family E member 1): ExTRI2; PMID 19541809, 17187779
- WNT4 (Wnt family member 4): ExTRI2; PMID 28944870
- MMP3 (matrix metallopeptidase 3): ExTRI2; PMID 32655826
- VCAM1 (vascular cell adhesion molecule 1): ExTRI2; PMID 20164118
- PXN (paxillin): ExTRI2 (2 up, 0 down); PMID 20717960, 17298394, 28546219
- ID1 (inhibitor of DNA binding 1): ExTRI2; PMID 17202424
- AQP2 (aquaporin 2): ExTRI2 (7 up, 0 down); PMID 28736155, 27760768, 24784577
- MYC (MYC proto-oncogene, bHLH transcription factor): ExTRI2; PMID 20509944, 26616862, 29152644
- CXCL12 (C-X-C motif chemokine ligand 12): ExTRI2; PMID 16818815, 29610861
- WNT7B (Wnt family member 7B): ExTRI2; PMID 29017029
- TGFA (transforming growth factor alpha): ExTRI2 (3 up, 0 down); PMID 23764046
- TRPV4 (transient receptor potential cation channel subfamily V member 4): ExTRI2; PMID 36103035
- PPP1R12A (protein phosphatase 1 regulatory subunit 12A): ExTRI2; PMID 12030846, 11931630
- EPAS1 (endothelial PAS domain protein 1): ExTRI2; PMID 20574527

Repressed targets (72):
- IFI27 (interferon alpha inducible protein 27): ExTRI2; PMID 19885839
- ITGA6 (integrin subunit alpha 6): ExTRI2; PMID 25450398
- PPP1CC (protein phosphatase 1 catalytic subunit gamma): ExTRI2; PMID 12804574
- MYH14 (myosin heavy chain 14): ExTRI2; PMID 30701284
- GJA1 (gap junction protein alpha 1): ExTRI2; PMID 32144627
- CDH3 (cadherin 3): ExTRI2; PMID 15673299
- NR1I3 (nuclear receptor subfamily 1 group I member 3): ExTRI2; PMID 21274879
- TNC (tenascin C): ExTRI2 (1 up, 2 down); PMID 18269918
- FOXO3 (forkhead box O3): ExTRI2; PMID 25821081
- CASP3 (caspase 3): ExTRI2 (0 up, 2 down); PMID 23026047, 28138714
- CD2AP (CD2 associated protein): ExTRI2; PMID 15673299
- GJB1 (gap junction protein beta 1): ExTRI2 (0 up, 3 down); PMID 16679308
- CKM (creatine kinase, M-type): ExTRI2 (0 up, 3 down); PMID 26041412, 26788505
- BAX (BCL2 associated X, apoptosis regulator): ExTRI2 (1 up, 1 down); PMID 22384810, 19489098
- NPHS1 (NPHS1 adhesion molecule, nephrin): ExTRI2 (0 up, 2 down); PMID 20505657, 20576809, 24578132
- TCF4 (transcription factor 4): ExTRI2 (1 up, 1 down); PMID 26612415, 17920061
- MAPK14 (mitogen-activated protein kinase 14): ExTRI2 (2 up, 2 down); PMID 11733391, 15831470, 23435415, 20823064, 38165590
- ATG5 (autophagy related 5): ExTRI2; PMID 37599292
- MYOG (myogenin): ExTRI2; PMID 10953009
- ABL1 (ABL proto-oncogene 1, non-receptor tyrosine kinase): ExTRI2; PMID 37508338
- FBXW7 (F-box and WD repeat domain containing 7): ExTRI2; PMID 17526737
- CDKN1B (cyclin dependent kinase inhibitor 1B): ExTRI2 (1 up, 2 down); PMID 27824126, 12642872, 9153256
- NFE2L2 (NFE2 like bZIP transcription factor 2): ExTRI2; PMID 37599292
- UCP1 (uncoupling protein 1): ExTRI2; PMID 35090553, 36124842
- ACTN4 (actinin alpha 4): ExTRI2; PMID 16837631, 24578132
- MST1 (macrophage stimulating 1): ExTRI2; PMID 24356468
- MYH11 (myosin heavy chain 11): ExTRI2 (0 up, 2 down); PMID 18805960
- MIR300 (microRNA 300): ExTRI2; PMID 26824419
- ATF2 (activating transcription factor 2): ExTRI2 (1 up, 1 down); PMID 15831470
- HMOX1 (heme oxygenase 1): ExTRI2 (1 up, 1 down); PMID 28831032, 37599292
- KL (klotho): ExTRI2 (0 up, 5 down); PMID 26583057, 27313833
- CDH1 (cadherin 1): ExTRI2 (7 up, 43 down); PMID 21136077, 18773488, 9417112, 18813944, 11212302, 15053919, 30575914, 28339614 and 34 more
- DCTN6 (dynactin subunit 6): ExTRI2; PMID 12642872
- MYL2 (myosin light chain 2): ExTRI2; PMID 33718092
- MYH1 (myosin heavy chain 1): ExTRI2; PMID 30701284
- NPPA (natriuretic peptide A): ExTRI2 (1 up, 1 down); PMID 16170337
- TGFBR2 (transforming growth factor beta receptor 2): ExTRI2 (1 up, 1 down); PMID 25268583
- JUN (Jun proto-oncogene, AP-1 transcription factor subunit): ExTRI2; PMID 19478459
- COL1A1 (collagen type I alpha 1 chain): ExTRI2 (0 up, 2 down); PMID 24095779, 23450431
- RIPK3 (receptor interacting serine/threonine kinase 3): ExTRI2; PMID 31653783
- MEF2C (myocyte enhancer factor 2C): ExTRI2 (1 up, 3 down); PMID 27723133, 26041412, 26788505
- EGLN1 (egl-9 family hypoxia inducible factor 1): ExTRI2; PMID 20574527
- MYOCD (myocardin): ExTRI2 (1 up, 1 down); PMID 31255599
- COL3A1 (collagen type III alpha 1 chain): ExTRI2; PMID 23450431
- TJP1 (tight junction protein 1): ExTRI2; PMID 20505657
- TAGLN (transgelin): ExTRI2 (0 up, 2 down); PMID 18805960
- NME1 (NME/NM23 nucleoside diphosphate kinase 1): ExTRI2; PMID 22570869
- FOS (Fos proto-oncogene, AP-1 transcription factor subunit): ExTRI2 (0 up, 2 down); PMID 18269918
- SPP1 (secreted phosphoprotein 1): ExTRI2 (1 up, 2 down); PMID 24319095, 31255599, 16474180
- MYOD1 (myogenic differentiation 1): ExTRI2; PMID 10953009
- RUNX2 (RUNX family transcription factor 2): ExTRI2; PMID 24095779
- NOS1 (nitric oxide synthase 1): ExTRI2; PMID 22194624
- ERBB2 (erb-b2 receptor tyrosine kinase 2): ExTRI2 (1 up, 1 down); PMID 20838384
- CYBA (cytochrome b-245 alpha chain): ExTRI2; PMID 37599292
- SRC (SRC proto-oncogene, non-receptor tyrosine kinase): ExTRI2; PMID 34921014
- MLKL (mixed lineage kinase domain like pseudokinase): ExTRI2; PMID 31653783
- IL10 (interleukin 10): ExTRI2; PMID 6552318
- MYH7 (myosin heavy chain 7): ExTRI2; PMID 30701284
- BGLAP (bone gamma-carboxyglutamate protein): ExTRI2 (1 up, 1 down); PMID 19884350, 24095779
- BECN1 (beclin 1): ExTRI2; PMID 37599292
- KRT12 (keratin 12): ExTRI2; PMID 26612415
- SMAD7 (SMAD family member 7): ExTRI2; PMID 29436600
- MAPK8 (mitogen-activated protein kinase 8): ExTRI2; PMID 20495362
- CD274 (CD274 molecule): ExTRI2 (1 up, 1 down); PMID 35692780
- RB1 (RB transcriptional corepressor 1): ExTRI2; PMID 19885839
- SELP (selectin P): ExTRI2; PMID 16790998
- PFN1 (profilin 1): ExTRI2; PMID 24598164
- PLAUR (plasminogen activator, urokinase receptor): ExTRI2; PMID 25450398
- NOS3 (nitric oxide synthase 3): ExTRI2 (3 up, 2 down); PMID 19567202, 24906011, 22194624, 37452166
- RNH1 (ribonuclease/angiogenin inhibitor 1): ExTRI2 (0 up, 3 down); PMID 22570869, 21601006, 27576342
- CNKSR3 (CNKSR family member 3): ExTRI2; PMID 17420447
- LATS1 (large tumor suppressor kinase 1): ExTRI2; PMID 24356468

Targets with no sign in the literature, given a positive sign by the database's default rules (28):
- SYN1 (synapsin I): ExTRI2; PMID 19629758
- ALDH1A1 (aldehyde dehydrogenase 1 family member A1): ExTRI2; PMID 30907484
- IL17A (interleukin 17A): ExTRI2; PMID 35876037
- MIR655 (microRNA 655): ExTRI2; PMID 35876037
- AQP9 (aquaporin 9): ExTRI2; PMID 31972071
- SYNPO2 (synaptopodin 2): ExTRI2; PMID 21643011
- SOX9 (SRY-box transcription factor 9): ExTRI2; PMID 20509944
- E2F1 (E2F transcription factor 1): ExTRI2; PMID 26616862
- ARHGEF6 (Rac/Cdc42 guanine nucleotide exchange factor 6): ExTRI2; PMID 36414417, 27019299, 15897874
- FLT1 (fms related receptor tyrosine kinase 1): ExTRI2; PMID 22340785
- ABCC1 (ATP binding cassette subfamily C member 1 (ABCC1 blood group)): ExTRI2; PMID 26150729
- FZD1 (frizzled class receptor 1): ExTRI2; PMID 29588395
- POSTN (periostin): ExTRI2; PMID 38039285
- INSR (insulin receptor): ExTRI2; PMID 28490443
- SPARC (secreted protein acidic and cysteine rich): ExTRI2; PMID 31150687
- IDO1 (indoleamine 2,3-dioxygenase 1): ExTRI2; PMID 34249475
- PLN (phospholamban): ExTRI2; PMID 25208486
- DUSP8 (dual specificity phosphatase 8): ExTRI2; PMID 26407593
- TIMP1 (TIMP metallopeptidase inhibitor 1): ExTRI2; PMID 23037158
- FOXO1 (forkhead box O1): ExTRI2; PMID 17653754
- IRS1 (insulin receptor substrate 1): ExTRI2; PMID 28490443
- MMP14 (matrix metallopeptidase 14): ExTRI2; PMID 17187779
- IGKV7-3 (immunoglobulin kappa variable 7-3 (pseudogene)): ExTRI2; PMID 15026334
- PCK1 (phosphoenolpyruvate carboxykinase 1): ExTRI2; PMID 31972071
- CYP2E1 (cytochrome P450 family 2 subfamily E member 1): ExTRI2; PMID 27125733
- DLG4 (discs large MAGUK scaffold protein 4): ExTRI2; PMID 19629758
- PPARG (peroxisome proliferator activated receptor gamma): ExTRI2; PMID 35090553
- SLC4A1 (solute carrier family 4 member 1 (Diego blood group)): ExTRI2; PMID 20576809
